Text mining of the figure suggests these Homo sapiens genes: RAC1, MMP1, IL1B

Caption: Virulence factors and related effects in P. gingivalis OMVs. (1) P. gingivalis OMVs can be internalized into cells by an actin-mediated pathway that utilizes host receptors, especially α5β1-integrin, which is controlled by PI3K and depends on caveolin, dynamin, and Rac1. (2) P. gingivalis OMVs can be internalized into cells through the fimbria-dependent lipid raft pathway, which is dependent on PI3K and Rac1, and involves various regulatory GTPases. (3) P. gingivalis OMVs can exert virulence by affecting different receptors on the host cell surface, such as activating PRR receptors and degrading TfR receptors. (4–6) P. gingivalis OMVs can activate or degrade a variety of biologically active substances in host cells, inhibit cell proliferation, promote glycolysis, apoptosis, and cause host cells to produce a variety of inflammatory factors thereby promoting the formation of an inflammatory environment.
Paper: The Role of Porphyromonas gingivalis Outer Membrane Vesicles in Periodontal Disease and Related Systemic Diseases. Zhiying Zhang, et al. Front Cell Infect Microbiol. 2020;10:585917. PMC7877337, F3
Pathway figure: Virulence factors and related effects in P
